EC 3.6.1.65: (d)CTP diphosphatase (BRENDA)
Reaction: CTP + H2O = CMP + diphosphate
Class: Hydrolases > Acting on acid anhydrides > In phosphorus-containing anhydrides
Synonyms: (d)CTP diphosphohydrolase, (d)CTP pyrophosphohydrolase, nudG, Orf135
BRENDA pathways: purine metabolism; pyrimidine metabolism
KEGG pathways: Purine metabolism; Pyrimidine metabolism
MetaCyc pathways: 8-oxo-(d)GTP detoxification I; dZTP biosynthesis; pyrimidine deoxyribonucleotides dephosphorylation; tunicamycin biosynthesis

Kamiya, H.; Iida, E.; Harashima, H. Important amino acids in the phosphohydrolase module of Escherichia coli Orf135 (2004), Biochem. Biophys. Res. Commun., 323, 1063-1068.
Organisms: Escherichia coli
Substrates and products: 2-hydroxy-dATP + H2O -> 2-hydroxy-dAMP + diphosphate; 5-methyl-dCTP + H2O -> 5-methyl-dCMP + diphosphate; 8-hydroxy-dGTP + H2O -> 8-hydroxy-dGMP + diphosphate; CTP + H2O -> CMP + diphosphate; dCTP + H2O -> dCMP + diphosphate
Variants: E43A (substrate 5-methyl-dCTP, about 20% of wild-type activity, substrate dCTP, 1%of wild-type activity); E52A (complete loss of activity); E52D (complete loss of activity); E52Q (complete loss of activity); E55A (substrate 5-methyl-dCTP, about 20% of wild-type activity, substrate dCTP, 1%of wild-type activity); E55D (substrate 5-methyl-dCTP, about 40% of wild-type activity, substrate dCTP, 2% of wild-type activity); E55Q (substrate 5-methyl-dCTP, about 110% of wild-type activity, substrate dCTP, 10% of wild-type activity); E56A (complete loss of activity); E56D (complete loss of activity); E56Q (complete loss of activity); G36A (complete loss of activity); G37A (complete loss of activity); K38A (substrate 5-methyl-dCTP, about 30% of wild-type activity, substrate dCTP, 10% of wild-type activity); K38R (substrate 5-methyl-dCTP, about 40% of wild-type activity, substrate dCTP, 5% of wild-type activity); L53A (substrate 5-methyl-dCTP, about 30% of wild-type activity, substrate dCTP, 30% of wild-type activity); R51A (substrate 5-methyl-dCTP, about 5% of wild-type activity, substrate dCTP, 1% of wild-type activity)
Names used: Orf135

Iida, E.; Satou, K.; Mishima, M.; Kojima, C.; Harashima, H.; Kamiya, H. Amino acid residues involved in substrate recognition of the Escherichia coli Orf135 protein (2005), Biochemistry, 44, 5683-5689.
Organisms: Escherichia coli, Escherichia coli JD22899
Substrates and products: 2-hydroxy-dATP + H2O -> 2-hydroxy-dAMP + diphosphate [Escherichia coli, Escherichia coli JD22899]; 5-methyl-dCTP + H2O -> 5-methyl-dCMP + diphosphate [Escherichia coli, Escherichia coli JD22899]; 8-hydroxy-dGTP + H2O -> 8-hydroxy-dGMP + diphosphate [Escherichia coli, Escherichia coli JD22899]; dCTP + H2O -> dCMP + diphosphate [Escherichia coli, Escherichia coli JD22899]
KM: 0.0055 mM for 2-hydroxy-dATP (mutant D118E, pH not specified in the publication, temperature not specified in the publication) [Escherichia coli]; 0.0057 mM for 5-Methyl-dCTP (mutant D118N, pH not specified in the publication, temperature not specified in the publication) [Escherichia coli]; 0.0069 mM for 5-Methyl-dCTP (mutant D118E, pH not specified in the publication, temperature not specified in the publication) [Escherichia coli]; 0.015 mM for 5-Methyl-dCTP (mutant R72A, pH not specified in the publication, temperature not specified in the publication) [Escherichia coli]; 0.027 mM for 2-hydroxy-dATP (wild-type, pH not specified in the publication, temperature not specified in the publication) [Escherichia coli]; 0.028 mM for 5-Methyl-dCTP (wild-type, pH not specified in the publication, temperature not specified in the publication) [Escherichia coli]; 0.067 mM for 2-hydroxy-dATP (mutant E33A, pH not specified in the publication, temperature not specified in the publication) [Escherichia coli]; 0.19 mM for 2-hydroxy-dATP (mutant D118A, pH not specified in the publication, temperature not specified in the publication) [Escherichia coli]; 0.22 mM for 5-Methyl-dCTP (mutant E33A, pH not specified in the publication, temperature not specified in the publication) [Escherichia coli]; 0.24 mM for 5-Methyl-dCTP (mutant D118A, pH not specified in the publication, temperature not specified in the publication) [Escherichia coli]; 0.31 mM for 2-hydroxy-dATP (mutant R72A, pH not specified in the publication, temperature not specified in the publication) [Escherichia coli]; 0.41 mM for 8-hydroxy-dGTP (wild-type, pH not specified in the publication, temperature not specified in the publication) [Escherichia coli]; 0.65 mM for dCTP (mutant R72A, pH not specified in the publication, temperature not specified in the publication) [Escherichia coli]; 0.77 mM for dCTP (mutant D118N, pH not specified in the publication, temperature not specified in the publication) [Escherichia coli]; 0.93 mM for dCTP (mutant D118E, pH not specified in the publication, temperature not specified in the publication) [Escherichia coli]; 0.99 mM for dCTP (wild-type, pH not specified in the publication, temperature not specified in the publication) [Escherichia coli]
kcat: 0.17 s-1 for 2-hydroxy-dATP (wild-type, pH not specified in the publication, temperature not specified in the publication) [Escherichia coli]; 0.45 s-1 for 2-hydroxy-dATP (mutant D118E, pH not specified in the publication, temperature not specified in the publication) [Escherichia coli]; 0.89 s-1 for 8-hydroxy-dGTP (wild-type, pH not specified in the publication, temperature not specified in the publication) [Escherichia coli]; 1.4 s-1 for 2-hydroxy-dATP (mutant R72A, pH not specified in the publication, temperature not specified in the publication) [Escherichia coli]; 1.42 s-1 for 2-hydroxy-dATP (mutant E33A, pH not specified in the publication, temperature not specified in the publication) [Escherichia coli]; 2.1 s-1 for dCTP (mutant D118E, pH not specified in the publication, temperature not specified in the publication) [Escherichia coli]; 2.7 s-1 for 2-hydroxy-dATP (mutant D118A, pH not specified in the publication, temperature not specified in the publication) [Escherichia coli]; 2.7 s-1 for dCTP (mutant D118N, pH not specified in the publication, temperature not specified in the publication) [Escherichia coli]; 2.8 s-1 for 5-Methyl-dCTP (mutant E33A, pH not specified in the publication, temperature not specified in the publication) [Escherichia coli]; 6.3 s-1 for dCTP (wild-type, pH not specified in the publication, temperature not specified in the publication) [Escherichia coli]; 6.5 s-1 for 5-Methyl-dCTP (mutant D118E, pH not specified in the publication, temperature not specified in the publication) [Escherichia coli]; 7.7 s-1 for 5-Methyl-dCTP (mutant D118N, pH not specified in the publication, temperature not specified in the publication) [Escherichia coli]; 8.8 s-1 for dCTP (mutant R72A, pH not specified in the publication, temperature not specified in the publication) [Escherichia coli]; 9.1 s-1 for 5-Methyl-dCTP (mutant D118A, pH not specified in the publication, temperature not specified in the publication) [Escherichia coli]; 11 s-1 for 5-Methyl-dCTP (mutant R72A, pH not specified in the publication, temperature not specified in the publication) [Escherichia coli]; 35 s-1 for 5-Methyl-dCTP (wild-type, pH not specified in the publication, temperature not specified in the publication) [Escherichia coli]
kcat/KM: 2.2 mM-1 s-1 for 8-hydroxy-dGTP (wild-type, pH not specified in the publication, temperature not specified in the publication) [Escherichia coli]; 2.3 mM-1 s-1 for dCTP (mutant D118E, pH not specified in the publication, temperature not specified in the publication) [Escherichia coli]; 3.5 mM-1 s-1 for dCTP (mutant D118N, pH not specified in the publication, temperature not specified in the publication) [Escherichia coli]; 4.6 mM-1 s-1 for 2-hydroxy-dATP (mutant R72A, pH not specified in the publication, temperature not specified in the publication) [Escherichia coli]; 6.4 mM-1 s-1 for dCTP (wild-type, pH not specified in the publication, temperature not specified in the publication) [Escherichia coli]; 6.4 mM-1 s-1 for 2-hydroxy-dATP (wild-type, pH not specified in the publication, temperature not specified in the publication) [Escherichia coli]; 13 mM-1 s-1 for 5-Methyl-dCTP (mutant E33A, pH not specified in the publication, temperature not specified in the publication) [Escherichia coli]; 14 mM-1 s-1 for 2-hydroxy-dATP (mutant D118A, pH not specified in the publication, temperature not specified in the publication) [Escherichia coli]; 14 mM-1 s-1 for dCTP (mutant R72A, pH not specified in the publication, temperature not specified in the publication) [Escherichia coli]; 21 mM-1 s-1 for 2-hydroxy-dATP (mutant E33A, pH not specified in the publication, temperature not specified in the publication) [Escherichia coli]; 38 mM-1 s-1 for 5-Methyl-dCTP (mutant D118A, pH not specified in the publication, temperature not specified in the publication) [Escherichia coli]; 82 mM-1 s-1 for 2-hydroxy-dATP (mutant D118E, pH not specified in the publication, temperature not specified in the publication) [Escherichia coli]; 780 mM-1 s-1 for 5-Methyl-dCTP (mutant R72A, pH not specified in the publication, temperature not specified in the publication) [Escherichia coli]; 944 mM-1 s-1 for 5-Methyl-dCTP (mutant D118E, pH not specified in the publication, temperature not specified in the publication) [Escherichia coli]; 1300 mM-1 s-1 for 5-Methyl-dCTP (wild-type, pH not specified in the publication, temperature not specified in the publication) [Escherichia coli]; 1400 mM-1 s-1 for 5-Methyl-dCTP (mutant D118N, pH not specified in the publication, temperature not specified in the publication) [Escherichia coli]
Variants: D118A (impaired hydrolysis of substrate 2-hydroxy-dATP) [Escherichia coli]; D118E (increase in hydrolysis of substrate 2-hydroxy-dATP) [Escherichia coli]; D118N (impaired hydrolysis of substrate 2-hydroxy-dATP) [Escherichia coli]; E33A (increase in hydrolysis of substrate 2-hydroxy-dATP) [Escherichia coli]; E33Q (increase in hydrolysis of substrate 2-hydroxy-dATP) [Escherichia coli]; R72A (impaired hydrolysis of substrate 2-hydroxy-dATP) [Escherichia coli]

Fujikawa, K.; Kasai, H. The oxidized pyrimidine ribonucleotide, 5-hydroxy-CTP, is hydrolyzed efficiently by the Escherichia coli recombinant Orf135 protein (2002), DNA Repair, 1, 571-576.
Organisms: Escherichia coli
Protein: nudG (P77788)
Substrates and products: 5-hydroxy-CTP + H2O -> 5-hydroxy-CMP + diphosphate; 5-hydroxy-dCTP + H2O -> 5-hydroxy-dCMP + diphosphate (product: 4.3% of the activity with 5-hydroxy-CTP); CTP + H2O -> CMP + diphosphate; dCTP + H2O -> dCMP + diphosphate
Metals and ions: Mg2+ (required, activity constant 1.2 mM)
KM: 0.0557 mM for 5-hydroxy-CTP (pH 8.5, 30°C); 0.428 mM for CTP (pH 8.5, 30°C); 1.72 mM for dCTP (pH 8.5, 30°C)
kcat: 9.28 s-1 for CTP (pH 8.5, 30°C); 17.4 s-1 for dCTP (pH 8.5, 30°C); 35.1 s-1 for 5-hydroxy-CTP (pH 8.5, 30°C)
kcat/KM: 10.1 mM-1 s-1 for dCTP (pH 8.5, 30°C); 21.7 mM-1 s-1 for CTP (pH 8.5, 30°C); 630 mM-1 s-1 for 5-hydroxy-CTP (pH 8.5, 30°C)
pH optimum: 8.5
Cloning: expression as glutathione S-transferase fusion protein
Names used: nudG

OHandley, S.; Dunn, C.; Bessman, M. Orf135 from Escherichia coli is a nudix hydrolase specific for CTP, dCTP, and 5-methyl-dCTP (2001), J. Biol. Chem., 276, 5421-5426.
Organisms: Escherichia coli
Protein: nudG (P77788)
Substrates and products: 5-methyl-dCTP + H2O -> 5-methyl-dCMP + diphosphate; arabinosyl-CTP + H2O -> arabinosyl-CMP + diphosphate (3% of the activity with 5-methyl-dCTP); CDP + H2O -> cytidine + diphosphate (2% of the activity with 5-methyl-dCTP); CTP + H2O -> CMP + diphosphate (48% of the activity with 5-methyl-dCTP); dCTP + H2O -> dCMP + diphosphate (23% of the activity with 5-methyl-dCTP); dTTP + H2O -> dTMP + diphosphate (2% of the activity with 5-methyl-dCTP); dUTP + H2O -> dUMP + diphosphate (1% of the activity with 5-methyl-dCTP); enzyme is highly specific for pyrimidine (deoxy)nucleoside triphosphates. Like other Nudix hydrolases, the enzyme cleaves its substrates to produce a nucleoside monophosphate and diphosphate; no substrates: CMP, dCMP, dATP, ATP, dGTP, GTP, dUTP, CDP-ethanolamine, CDP-choline, CDP-glucose, CDP-glycerol
Metals and ions: Mg2+ (most effective cation, with optimal activity at 5 mM Mg2+); Mn2+ (about 10% of the activity with Mg2+); absolute requirement for a divalnt cation. No activity in presence of Zn2+, Co2+, Ca2+
KM: 0.172 mM for 5-Methyl-dCTP (pH 9.0, 37°C); 0.551 mM for CTP (pH 9.0, 37°C); 0.767 mM for dCTP (pH 9.0, 37°C)
kcat: 14.3 s-1 for dCTP (pH 9.0, 37°C); 25.8 s-1 for CTP (pH 9.0, 37°C); 51.7 s-1 for 5-Methyl-dCTP (pH 9.0, 37°C)
kcat/KM: 18 mM-1 s-1 for dCTP (pH 9.0, 37°C); 47 mM-1 s-1 for CTP (pH 9.0, 37°C); 301 mM-1 s-1 for 5-Methyl-dCTP (pH 9.0, 37°C)
Specific activity: 193 µmol/min/mg (substrate 5-methyl-dCTP, pH 9.0, 37°C)
pH optimum: 8.5-9

Rihtman, B.; Bowman-Grahl, S.; Millard, A.; Corrigan, R.M.; Clokie, M.R.J.; Scanlan, D.J. Cyanophage MazG is a pyrophosphohydrolase but unable to hydrolyse magic spot nucleotides (2019), Environ. Microbiol. Rep., 11, 448-455 .
Organisms: Synechococcus phage S-PM2
Substrates and products: 2-hydroxy-dATP + H2O -> 2-hydroxy-dAMP + diphosphate; ATP + H2O -> AMP + diphosphate; CTP + H2O -> CMP + diphosphate; dATP + H2O -> dAMP + diphosphate; dCTP + H2O -> dCMP + diphosphate (preferred substrate); dGTP + H2O -> dGMP + diphosphate (preferred substrate); dTTP + H2O -> dTMP + diphosphate; dUTP + H2O -> dUMP + diphosphate; GTP + H2O -> GMP + diphosphate; the enzyme shows no binding or hydrolysis activity against (p)ppGpp and 8-oxo-dGTP; UTP + H2O -> UMP + diphosphate
KM: 0.14 mM for dGTP (pH and temperature not specified in the publication); 0.6 mM for UTP (pH and temperature not specified in the publication); 0.85 mM for CTP (pH and temperature not specified in the publication); 1.16 mM for dCTP (pH and temperature not specified in the publication); 1.2 mM for dATP (pH and temperature not specified in the publication); 1.23 mM for dTTP (pH and temperature not specified in the publication); 1.43 mM for ATP (pH and temperature not specified in the publication); 3.24 mM for dUTP (pH and temperature not specified in the publication); 4.86 mM for 2-hydroxy-dATP (pH and temperature not specified in the publication)
kcat: 0.19 s-1 for GTP (pH and temperature not specified in the publication); 1.05 s-1 for dATP (pH and temperature not specified in the publication); 1.48 s-1 for ATP (pH and temperature not specified in the publication); 1.62 s-1 for CTP (pH and temperature not specified in the publication); 1.93 s-1 for 2-hydroxy-dATP (pH and temperature not specified in the publication); 2.15 s-1 for UTP (pH and temperature not specified in the publication); 3.68 s-1 for dTTP (pH and temperature not specified in the publication); 4.94 s-1 for dUTP (pH and temperature not specified in the publication); 5.75 s-1 for dCTP (pH and temperature not specified in the publication); 6.67 s-1 for dGTP (pH and temperature not specified in the publication)
Cloning: expressed in Escherichia coli BL21(DE3) cells
Names used: MazG